# Plcb2, phospholipase C, beta 2 (Rattus norvegicus)

Lipid-related gene in the LIPID MAPS Proteome Database (LMP012823). Gene ID 85240. UniProt O89040.

Alternate names: 1-phosphatidylinositol 4,5-bisphosphate phosphodiesterase beta-2; PLC-beta-2; PKC beta II; phospholipase C-beta-2; plcb2 {ECO:0000250 UniProtKB:Q00722}; phosphoinositide phospholipase C-beta-2; 1-phosphatidylinositol-4,5-bisphosphate phosphodiesterase beta-2;
Map Location: 3q35
EC Number: 3.1.4.11
Summary: may play a role in inositol mediated signal transduction of bitter taste perception [RGD, Feb 2006]
Catalytic Activity: 1-phosphatidyl-1D-myo-inositol 4,5- bisphosphate + H(2)O = 1D-myo-inositol 1,4,5-trisphosphate + diacylglycerol.
Cofactor: Name=Ca(2+); Xref=ChEBI:CHEBI:29108; Evidence= ; Note=Binds 1 Ca(2+) ion per subunit. ;
Function: The production of the second messenger molecules diacylglycerol (DAG) and inositol 1,4,5-trisphosphate (IP3) is mediated by activated phosphatidylinositol-specific phospholipase C enzymes. This protein may be involved in the transduction of bitter taste stimuli. {ECO:0000250 UniProtKB:Q00722, ECO:0000303 PubMed:9860142}.
Similarity: Contains 1 C2 domain. {ECO:0000255 PROSITE- ProRule:PRU00041}.
Similarity: Contains 1 PI-PLC X-box domain. {ECO:0000255 PROSITE- ProRule:PRU00270}.
Similarity: Contains 1 PI-PLC Y-box domain. {ECO:0000255 PROSITE- ProRule:PRU00271}.
Subunit: Interacts with RAC1
Tissue Specificity: Expressed in the gustatory cells of the circumvallate papillae. Not detected in non-sensory lingual epithelium, brain, parotid gland, liver, uterus, lung, heart, adrenal gland, ovary, spleen, pancreas, intestine, thymus, kidney or muscle. {ECO:0000269 PubMed:8454637, ECO:0000269 PubMed:9860142}.
KEGG pathways: Adrenergic signaling in cardiomyocytes; African trypanosomiasis; Alzheimer's disease; Amoebiasis; Calcium signaling pathway; Carbohydrate digestion and absorption; cGMP-PKG signaling pathway; Chagas disease (American trypanosomiasis); Chemokine signaling pathway; Cholinergic synapse; Circadian entrainment; Dopaminergic synapse; Endocrine and other factor-regulated calcium reabsorption; Estrogen signaling pathway; Gap junction; Gastric acid secretion; Glutamatergic synapse; GnRH signaling pathway; Huntington's disease; Inflammatory mediator regulation of TRP channels; Inositol phosphate metabolism; Inositol phosphate metabolism, PI=> PIP2 => Ins(1,4,5)P3 => Ins(1,3,4,5)P4; Insulin secretion; Long-term depression; Long-term potentiation; Melanogenesis; Metabolic pathways; Oxytocin signaling pathway; Pancreatic secretion; Phosphatidylinositol signaling system; Platelet activation; Rap1 signaling pathway; Retrograde endocannabinoid signaling; Salivary secretion; Serotonergic synapse; Taste transduction; Thyroid hormone signaling pathway; Thyroid hormone synthesis; Vascular smooth muscle contraction; Wnt signaling pathway
GO function: calcium ion binding (IEA); G-protein beta/gamma-subunit complex binding (IDA); phosphatidylinositol phospholipase C activity (NAS); phospholipase C activity (IMP); phospholipid binding (IDA); signal transducer activity (IDA)
GO process: detection of chemical stimulus involved in sensory perception of bitter taste (IDA); intracellular signal transduction (IDA); phospholipid catabolic process (NAS)
GO component: cytosol (IDA); Golgi apparatus (IDA); G-protein beta/gamma-subunit complex (IDA); plasma membrane (IDA)
Domains: 1-phosphatidylinositol 4,5-bisphosphate phosphodiesterase beta-2; C2 domain; EF-hand domain pair; PLC-beta, C-terminal; PLC-like phosphodiesterase, TIM beta/alpha-barrel domain; Phosphatidylinositol-4, 5-bisphosphate phosphodiesterase beta; Phosphoinositide phospholipase C family; Phospholipase C, phosphatidylinositol-specific , X domain; Phospholipase C, phosphatidylinositol-specific, Y domain; Phospholipase C, phosphoinositol-specific, EF-hand-like